PPAPDC1A, phosphatidic acid phosphatase type 2 domain containing 1A (Homo sapiens)
============================================================

Lipid-related gene in the LIPID MAPS Proteome Database (LMP003160). Gene ID 196051. UniProt Q5VZY2.

Synonyms: DPPL2; PPAPDC1
Alternate names: phosphatidate phosphatase PPAPDC1A; diacylglycerol pyrophosphate like 2; phosphatidic acid phosphatase type 2 domain-containing protein 1A
Map Location: 10q26.12
EC Number: 3.1.3.4
Biophysicochemical Properties: Kinetic parameters: KM=104 uM for diacylglycerol pyrophosphate ; KM=506 uM for phosphatidate ; KM=580 uM for lysophosphatidate ;
Catalytic Activity: A 1,2-diacylglycerol 3-phosphate + H(2)O = a 1,2-diacyl-sn-glycerol + phosphate.
Enzyme Regulation: Inhibited by N-ethylmaleimide.
Function: Displays magnesium-independent phosphatidate phosphatase activity in vitro. Catalyzes the conversion of phosphatidic acid to diacylglycerol.
Similarity: Belongs to the PA-phosphatase related phosphoesterase family.
Subcellular Location: Membrane ; Multi-pass membrane protein .
Tissue Specificity: Expressed mainly to the brain, kidney and testis, and to a lesser extent the bone marrow, thymus, prostate, liver and uterus.
BioCyc pathways: triacylglycerol biosynthesis
Reactome pathways: Fcgamma receptor (FCGR) dependent phagocytosis; Innate Immune System; Role of phospholipids in phagocytosis
GO function: phosphatidate phosphatase activity (IDA)
GO process: Fc-gamma receptor signaling pathway involved in phagocytosis (TAS); innate immune response (TAS); phospholipid dephosphorylation (IDA)
GO component: integral component of membrane (IEA); plasma membrane (TAS)
Domains: Phosphatidate phosphatase PPAPDC1A/PPAPDC1B; Phosphatidic acid phosphatase type 2/haloperoxidase